Complex: BARD1–BRCA1–RAD51 complex
Species: Homo sapiens
Database: CORUM
Description: Experiments establish the biological importance of the BRCA1–BARD1–RAD51 complex in DNA damage repair via homologous recombination and provide cellular evidence for a role of BRCA1–BARD1 in the DNA strand invasion step of homologous recombination.
Synonyms: BRCA1–BARD1–RAD51 complex
Functions: DNA repair; homologous recombination; DNA strand invasion
Disease: One mutation (K140N) in BARD1, found in two patients with colorectal adenocarcinoma, attenuated the affinity of BRCA1–BARD1 for RAD51 and also compromised the ability of the tumour suppressor complex to enhance D-loop formation and synaptic complex assembly.
Cell line: HeLa cells
Purification: coimmunoprecipitation
Reference: PMID 28976962

Subunits (3):
- BARD1 (BRCA1 associated RING domain 1): BRCA1-associated RING domain protein 1
- BRCA1 (BRCA1 DNA repair associated): Breast cancer type 1 susceptibility protein
- RAD51 (RAD51 recombinase): DNA repair protein RAD51 homolog 1
